S-benzyl-L-cysteine + H2O = benzylthiol + pyruvate + NH4(+)
Rhea reaction RHEA:64756

Left side:
- S-benzyl-L-cysteine [S-benzyl-L-cysteine zwitterion]: CHEBI:145803; formula C10H13NO2S, charge 0; SMILES [NH3+][C@@H](CSCc1ccccc1)C(=O)[O-]
- H2O [water]: CHEBI:15377; formula H2O, charge 0; SMILES O
Right side:
- benzylthiol [benzyl thiol]: CHEBI:137674; formula C7H8S, charge 0; SMILES SCc1ccccc1
- pyruvate: CHEBI:15361; formula C3H3O3, charge -1; SMILES CC(=O)C(=O)[O-]
- NH4(+) [ammonium]: CHEBI:28938; formula H4N, charge 1; SMILES [NH4+]
Reaction SMILES (left to right): [NH3+][C@@H](CSCC1=CC=CC=C1)C(=O)[O-].[H]O[H]>>SCC1=CC=CC=C1.CC(=O)C(=O)[O-].[H][N+]([H])([H])[H]
Status: approved, chemically balanced.
Gene Ontology function: GO:0047804 cysteine-S-conjugate beta-lyase activity
Cross-references: MetaCyc RXN-19560
Comment: Multi-step reaction: RHEA:64780 + RHEA:40667 + RHEA:40671.
Specific form of: an S-substituted L-cysteine + H2O = a thiol + pyruvate + NH4(+) (RHEA:18121)

Enzymes curated in Swiss-Prot (1 proteins, 1 organisms):
- Corynebacterium striatum: metC, Cysteine-S-conjugate beta-lyase (Q64HC5; physiological direction left-to-right; experimental; PMID:17191898)

Literature: PMID:17191898
